allysine
Homo sapiens, Comparative Toxicogenomics Database, MeSH C000061

Allysine binds to protein:
- ALDH7A1 (PMID 21185811)

Interactions in context:
- ALDH7A1 protein results in increased oxidation of allysine (PMID 21185811)
